microRNA: hsa-miR-494-3p
Species: Homo sapiens
Database: DIANA-TarBase

Experimentally supported targets (54):
ACTR1B, AFF3, AHNAK, ARCN1, ARHGEF28, CCNI, CNNM3, CNOT6, CORO1C, CSNK1E, CXCL3, DCBLD2, EIF1, EPRS1, FGF5, FNDC3A, FST, G2E3, GRINA, H3-3B, HEG1, HNRNPA3, LAPTM4A, LIF, MAP3K20,
MARCHF7, MCL1, NBAS, NFE2L1, NSD1, OGA, OSGIN2, PDIA3, PPP2R2A, PTPN14, PTX3, PWWP2A, RAD23B, RGMB, RMND5A, SACM1L, SEMA6D, SLC11A2, SLC38A2, SOD2, SYNCRIP, TNFAIP3, TNRC6A, UGP2, USP22,
WARS1, XPOT, ZNF217, ZNF281
